C1b-C4a:*-*:C2b+O2b-C2b+O4a; O2b-O4a:P1b-*:C1b-C4a
KEGG reaction class RC02164 (atom-type changes at the reaction centre, the different atoms and the matched atoms)

[Substrate-product pairs]
  Geranyl diphosphate / Geranial

[Reactions]
  Geranyl diphosphate <=> Geranial (R08398)
